# Y+L amino acid transporter 1 (gene SLC7A7, UniProt Q9UM01, HMDBP03080, locus 14q11.2); also called MOP-2, Monocyte amino acid permease 2, Solute carrier family 7 member 7, Y+LAT1, y(+)L-type amino acid transporter 1, y+LAT-1

Organism: Homo sapiens
Location: Multi-pass membrane protein; Basolateral cell membrane
General function: Involved in transport
Specific function: Involved in the sodium-independent uptake of dibasic amino acids and sodium-dependent uptake of some neutral amino acids. Requires co-expression with SLC3A2/4F2hc to mediate the uptake of arginine, leucine and glutamine. Plays a role in nitric oxide synthesis in human umbilical vein endothelial cells (HUVECs) via transport of L-arginine. Involved in the transport of L- arginine in monocytes
Domains: AA_permease (PF00324)

## Associated metabolites
Sodium; L-Arginine

## Pathways
Amiloride Action Pathway (SMP00133); Bendroflumethiazide Action Pathway (SMP00090); Blue diaper syndrome (SMP00583); Bumetanide Action Pathway (SMP00088); Chlorothiazide Action Pathway (SMP00078); Chlorthalidone Action Pathway (SMP00122); Cyclothiazide Action Pathway (SMP00103); Cystinuria (SMP00723); Eplerenone Action Pathway (SMP00135); Ethacrynic Acid Action Pathway (SMP00097); Furosemide Action Pathway (SMP00115); Glucose Transporter Defect (SGLT2) (SMP00184); Glutaminolysis and Cancer (SMP02298); Hartnup Disorder (SMP00189); Hydrochlorothiazide Action Pathway (SMP00100); Hydroflumethiazide Action Pathway (SMP00108); Iminoglycinuria (SMP00193); Indapamide Action Pathway (SMP00110); Kidney Function (SMP00483); Lysinuric Protein Intolerance (SMP00197); Lysinuric protein intolerance (LPI) (SMP00585); Methyclothiazide Action Pathway (SMP00081); Metolazone Action Pathway (SMP00105); Polythiazide Action Pathway (SMP00080); Quinethazone Action Pathway (SMP00091); Spironolactone Action Pathway (SMP00134); Torsemide Action Pathway (SMP00118); Triamterene Action Pathway (SMP00132); Trichlormethiazide Action Pathway (SMP00121)

## Gene Ontology
Component: membrane; cell part
Function: amino acid transmembrane transporter activity; amine transmembrane transporter activity; active transmembrane transporter activity; transmembrane transporter activity; transporter activity
Process: amine transport; transmembrane transport; amino acid transport; transport; establishment of localization

## References
PMID 14702039, PMID 15489334, PMID 16959974, PMID 10080183, PMID 9829974, PMID 9878049, PMID 10737982, PMID 11078698, PMID 11742806, PMID 14603368, PMID 15280038, PMID 17329401, PMID 17197568, PMID 10080182, PMID 10631139, PMID 10655553, PMID 12402335, PMID 15756301, PMID 15776427, PMID 17764084